Causal activity model. Organism: Danio rerio.

1. activity of capgb [PMID 35753015]
   is causally upstream of or within neuromast hair cell development [PMID 35753015]
2. activity of mb [PMID 35753015]
   is causally upstream of or within auditory receptor cell development [PMID 35753015]

Gene products: capgb, mb

Model: hair cell development enabled by capgb Drer